Ornithine carbamoyltransferase (gene ARCB, UniProt Q1JAR4, HMDBP12469); also called OTCase

Organism: Streptococcus pyogenes MGAS2096
EC: 2.1.3.3
Specific function: Reversibly catalyzes the transfer of the carbamoyl group from carbamoyl phosphate (CP) to the N(epsilon) atom of ornithine (ORN) to produce L-citrulline.
Domains: OTCace (PF00185), OTCace_N (PF02729)

Pathways
Arginine biosynthesis (map00220); Biosynthesis of amino acids (map01230); Biosynthesis of secondary metabolites (map01110); L-arginine degradation via ADI pathway

Associated metabolites
Carbamoyl

Gene Ontology
Biological process: arginine catabolic process to ornithine; arginine deiminase pathway
Cellular component: cytoplasm
Molecular function: amino acid binding; ornithine carbamoyltransferase activity

References
PMID 16636287